Reaction: ATP + 3'-Fluoro-2',3'-dideoxythymidine <-> ADP + 3'-Fluoro-2',3'-dideoxythymidine 5'-phosphate (SABIO-RK)
MetaNetX Reaction: MNXR131416

Homo sapiens: thymidine kinase (EC 2.7.1.21), TK1 (P04183). Source: Diverging Substrate Specificity of Pure Human Thymidine Kinases 1 and 2 Against Antiviral Dideoxynucleosides (PMID 2026611).
  ATP + 3'-Fluoro-2',3'-dideoxythymidine => ADP + 3'-Fluoro-2',3'-dideoxythymidine 5'-phosphate; tissue lymphocyte; rate law Michaelis-Menten; pH 8, 22 °C; concentration(3'-Fluoro-2',3'-dideoxythymidine) 0 to 1e-05 M, Vmax 5.048e-05 mol s^-1 g^-1, Km(3'-Fluoro-2',3'-dideoxythymidine) 2.1e-06 M, concentration(ATP) 0.0025 M, Vmax/Km(3'-Fluoro-2',3'-dideoxythymidine) 24.03 l g^-1 s^-1
  3'-Fluoro-2',3'-dideoxythymidine + ATP => 3'-Fluoro-2',3'-dideoxythymidine 5'-phosphate + ADP; tissue lymphocyte; inhibited by 3'-Azido-2',3'-dideoxythymidine; rate law Competitive inhibition; pH 8, 22 °C; concentration(ATP) 0.0025 M, concentration(3'-Fluoro-2',3'-dideoxythymidine) 0 to 1e-05 M, Ki(3'-Azido-2',3'-dideoxythymidine) 2e-06 M
  3'-Fluoro-2',3'-dideoxythymidine + ATP => ADP + 3'-Fluoro-2',3'-dideoxythymidine 5'-phosphate; tissue lymphocyte; inhibited by Thymidine; rate law Competitive inhibition; pH 8, 22 °C; Ki(Thymidine) 1.4e-06 M, concentration(3'-Fluoro-2',3'-dideoxythymidine) 0 to 1e-05 M, concentration(ATP) 0.0025 M